ube2v1 (ZFIN:ZDB-GENE-051030-102)
Organism: Danio rerio
Type: Gene Ontology causal activity model

Annotated activities:
- ube2v1 acts causally upstream of or within protein K63-linked ubiquitination [direct assay: PMID 22055568]
Other statements:
- ube2v1 (part of UBC13-MMS2 complex) [direct assay: PMID 22055568]